Pathway figure: Hippocampal transcriptome-wide association study and neurobiological pathway analysis for Alzheimer’s disease
Paper: Hippocampal transcriptome-wide association study and neurobiological pathway analysis for Alzheimer’s disease. Nana Liu, et al. PLoS Genet. 2021 Feb;17(2):e1009363. PMC7906391, Fig 5
Automatic matches of the figure's words to Homo sapiens gene names (unchecked): APP, ATRN, HADH

Caption: (A) The PPI network containing 22 seed proteins (marked in bold and dark red) and 50 top-ranking neighbors. (B) The bubble plot shows the enriched GO terms of biological process (the most specific subclass of each ontology is shown). The x-axis shows the fold enrichment of statistical over-representation test for each term (y-axis). The size of the bubbles reflects the number of related enriched terms of biological process. The color of the bubbles demonstrates the significance of each term based on the statistical over-representation test. (C) Hippocampal-based functional modules formed by AD-TWAS genes (marked in bold) and tightly connected genes. AD, Alzheimer’s disease; FDR, false discovery rate; GO, gene ontology; M, module; PPI, protein-protein interaction; TWAS, transcriptome-wide association study.
